Relations of Homo sapiens ZIK1 in Comparative Toxicogenomics Database, through Pathway Commons
Gene-to-gene relations here were derived automatically, often by joining two papers through a shared chemical. They need not mean that one gene acts on the other.

ZIK1 has its expression controlled by NOG [PMID 27188386].
ZIK1 is affected by (-)-epigallocatechin 3-gallate [PMID 35701726]; CGP 52608 [PMID 28238834]; aristolochic acid A [PMID 33212167]; arsenite(3-) [PMID 23974009]; atrazine [PMID 22378314]; benzo[a]pyrene [PMID 27901495]; cisplatin [PMID 27594783]; dorsomorphin [PMID 27188386]; lead(0) [PMID 28903495]; methyl methanesulfonate [PMID 23649840]; phenylmercury acetate [PMID 26272509, 27188386]; sunitinib [PMID 31533062]; temozolomide [PMID 31758290]; valproic acid [PMID 26272509, 27188386].
ZIK1 is in a complex with RORA.